Regulon: NrdR regulon
Species: Tolumonas auensis DSM 9187
Database: RegPrecise 3
Biological process: Deoxyribonucleotide biosynthesis
Effector: Deoxyribonucleotides
Regulator family: NrdR
Regulator locus tag: Tola_2526
Regulog: NrdR - Psychromonadaceae/Aeromonadales
Regulator type: Transcription factor
Regulation mode: repressor
Size: 4 genes in 2 operons
Method: comparative genomics reconstruction; positions are relative to the first gene's start codon

Regulated operons:
Operon nrdD
  Sites: TCGCAATATATAGTTA at -96 (score 4.1); GAACTATATATAGTAT at -65 (score 4.9)
  nrdD (Tola_0418): Ribonucleotide reductase of class III (anaerobic), large subunit (EC 1.17.4.2)
Operon nrdA-nrdB-yfaE
  Sites: ATTCTTTATGTTGTAT at -75 (score 4.5); GCACTACATATTGTGT at -43 (score 5.3)
  nrdA (Tola_1429): Ribonucleotide reductase of class Ia (aerobic), alpha subunit (EC 1.17.4.1)
  nrdB (Tola_1428): Ribonucleotide reductase of class Ia (aerobic), beta subunit (EC 1.17.4.1)
  yfaE (Tola_1427): Ferredoxin
